T cell development enabled by rac2 and pak2 Drer ZDB-PUB-200403-146
Organism: Danio rerio
Type: Gene Ontology causal activity model

Activities:
1. activity of rac2 [mutant phenotype: PMID 32198141]
   is causally upstream of or within pro-T cell differentiation [mutant phenotype: PMID 32198141]

2. activity of pak1 [mutant phenotype: PMID 32198141]
   is causally upstream of or within pro-T cell differentiation [mutant phenotype: PMID 32198141]

Gene products: pak1, rac2